Pathway figure: Consolidation of Cancer Registry and Administrative Claims Data on Cancer Diagnosis and Treatment in the US Military Health System
Paper: Consolidation of Cancer Registry and Administrative Claims Data on Cancer Diagnosis and Treatment in the US Military Health System. Yvonne L. Eaglehouse, et al. JCO Clin Cancer Inform. 2020;4:CCI.20.00043. PMC7608597, AF1

Caption: Evaluation and consolidation of cancer diagnosis information in the Department of Defense (DoD) Central Cancer Registry (CCR) and Military Health System Data Repository (MDR) linked databases—Military Cancer Epidemiology Data System (MilCanEpi). (†) Other records available for cancer diagnosis, cancer treatment, or noncancer medical care for data source that does not contain the variable under comparison. (‡) Logical order determined by considering the same variable being compared between the databases (eg, diagnosis dates from both) or different variables being compared, either within the same database or between two databases; order of diagnosis and treatment variables compared with tumor site–specific clinical guidelines; reasonable expectations as a result of clinical working procedures (eg, surgery to remove tumor tissue before pathology for diagnosis); and reasonable time frame for diagnosis or treatment determined by clinical practice (eg, primary treatment within 6 months of diagnosis). (§) Both information and date retained from records selected via this pathway (eg, if CCR is the data source containing the information, then the date is also selected from CCR for analysis). (††) CCR data source for cancer diagnosis. See Methods for more detail.
